Relations of Homo sapiens KLHDC7B in Comparative Toxicogenomics Database, through Pathway Commons

KLHDC7B is affected by BKM120 [PMID 36139627]; Copper [PMID 20971185]; FREE Fe [PMID 20368581]; Iron [PMID 20368581]; N(alpha)-methyl-L-tryptophan [PMID 31054353]; Resveratrol [PMID 23557933]; benzene-1,2,4-triol [PMID 24530881]; benzo[a]pyrene [PMID 27901495]; bisphenol A [PMID 30903817, 32387340]; bortezomib [PMID 20977926]; butanal [PMID 26079696]; calcitriol [PMID 26485663]; cisplatin [PMID 27392435]; cyclosporin A [PMID 25562108, 27989131]; dexamethasone [PMID 25047013]; formaldehyde [PMID 28937961]; gold molecular entity [PMID 34973136]; iron dichloride [PMID 35984750]; methotrexate [PMID 17400583]; nickel atom [PMID 25583101]; perfluorooctanoic acid [PMID 36326898]; silicon dioxide [PMID 25895662]; sodium arsenite [PMID 28595984, 34032870]; sotorasib [PMID 36139627]; sunitinib [PMID 31533062].
KLHDC7B is affected by trametinib [PMID 36139627]; tris(2-butoxyethyl) phosphate [PMID 29024780]; valproic acid [PMID 29154799].